Causal activity model. Organism: Saccharomyces cerevisiae S288C.

1. glycine hydroxymethyltransferase activity, enabled by SHM1 [automatically integrated combinatorial: GO_REF:0000123]
   water + 5,10-methylenetetrahydrofolic acid + glycine zwitterion => L-serine zwitterion + tetrahydrofolate [GO_REF:0000123]
   occurs in: cytosol [GO_REF:0000123]
   part of: L-serine biosynthetic process [GO_REF:0000123]
2. glycine hydroxymethyltransferase activity, enabled by SHM2 [automatically integrated combinatorial: GO_REF:0000123]
   glycine zwitterion + 5,10-methylenetetrahydrofolic acid + water => tetrahydrofolate + L-serine zwitterion [GO_REF:0000123]
   occurs in: cytosol [GO_REF:0000123]
   part of: L-serine biosynthetic process [GO_REF:0000123]

Gene products: SHM1, SHM2

Model: serine biosynthesis from glyoxylate